LYN (Homo sapiens): relations recorded in NCI Pathway Interaction Database
The pairs below are inferred automatically from reactions and complexes. Any citations are for those, not for the pair itself.

LYN catalyses a step that follows the step catalysed by PIP5K1A [PMID 1319997, 1374684, 1381348, 1708307, 2466336, 2558572 and 161 more]; PIP5K1B [PMID 1374684, 1381348, 1708307, 2466336, 2833705, 7543144 and 157 more]; PIP5K1C [PMID 1374684, 1381348, 1708307, 2466336, 2833705, 7543144 and 157 more].